E3 ubiquitin-protein ligase TRIM32 (gene TRIM32, UniProt Q13049, HMDBP09271, locus 9q33.1); also called 72 kDa Tat-interacting protein, Tripartite motif-containing protein 32, Zinc finger protein HT2A

Organism: Homo sapiens
Type: enzyme
EC: 2.3.2.27
Location: Cytoplasm
General function: Involved in zinc ion binding
Specific function: Has an E3 ubiquitin ligase activity. Ubiquitinates DTNBP1 (dysbindin) and promotes its degradation. May play a significant role in mediating the biological activity of the HIV-1 Tat protein in vivo. Binds specifically to the activation domain of HIV-1 Tat and can also interact with the HIV-2 and EIAV Tat proteins in vivo
Domains: NHL (PF01436), zf-C3HC4 (PF00097)

Associated metabolites
Adenosine monophosphate; Pyrophosphate; Adenosine triphosphate; Phosphate

Gene Ontology
Component: intracellular; cell part
Function: cation binding; protein binding; zinc ion binding; transition metal ion binding; binding; metal ion binding; ion binding

References
PMID 15489334, PMID 18669648, PMID 19690332, PMID 19413330, PMID 15164053, PMID 7778269, PMID 19349376, PMID 11822024, PMID 16606853, PMID 17994549